One subsystem of OptFlux repository model iMA871, a genome-scale metabolic model of an organism that the file does not name: 1 reaction.

reaction | equation | compartment | EC | gene rule | PMID
Artificial reaction | 0.337 Pseudonigeran (1,3-alpha-glucan) + 0.043 Galactosaminogalactan + 1.623 Chitin + 0.389 1,4-alphaglucan + 0.381 Galactoglucomannan + 0.254 Nigeran (alpha-1,3-Glucose-alpha-1,4-Glucose) + 2.726 1,3-beta-D-Glucan → Cellwall (1 g dry cellwall) | cytoplasm | - | - | -

Subsystem: Biomass reactions - Cell wall composition